# T-box(Val) regulon

Organism: Streptococcus mutans UA159
Source: RegPrecise 3
Regulator type: RNA regulatory element
Size: 4 genes in 1 operons
Method: comparative genomics reconstruction; positions are relative to the first gene's start codon

Regulated operons:
Operon SMU.1773c-SMU.1772c-SMU.1771c-valS
  Element: CTGATAAAATAAGGT... at -274 (score 33.4)
  SMU.1773c: hypothetical protein
  SMU.1772c: hypothetical protein
  SMU.1771c: hypothetical protein
  valS (SMU.1770): Valyl-tRNA synthetase (EC 6.1.1.9)

Biological process: Amino acid metabolism
Effector: Val-tRNA
Regulator family: RF00230
Regulog: T-box(Val) - Streptococcaceae
